Receptor: WNT8A
Organism: Homo sapiens
Protein name: Protein Wnt-8a

Ligands in cell-cell communication lists:
1. CER1 (Cerberus): listed by OmniPath ligrecextra; inhibition
2. DKK1 (Dickkopf-related protein 1): listed by OmniPath ligrecextra; inhibition; PMID 11448771, 17804805, 22807036
3. DKK2 (Dickkopf-related protein 2): listed by OmniPath ligrecextra; inhibition
4. DKK4 (Dickkopf-related protein 4): listed by OmniPath ligrecextra; inhibition
5. DRAXIN (Draxin): listed by OmniPath ligrecextra; inhibition
6. FRZB (Secreted frizzled-related protein 3): listed by OmniPath ligrecextra; stimulation; PMID 9326585, 23331499
7. IGFBP4 (Insulin-like growth factor-binding protein 4): listed by OmniPath ligrecextra; inhibition
8. NOTUM (Palmitoleoyl-protein carboxylesterase NOTUM): listed by OmniPath ligrecextra; inhibition
9. PORCN (Protein-serine O-palmitoleoyltransferase porcupine): listed by OmniPath ligrecextra; stimulation
10. RSPO1 (R-spondin-1): listed by OmniPath ligrecextra; stimulation
11. RSPO2 (R-spondin-2): listed by OmniPath ligrecextra; stimulation
12. RSPO3 (R-spondin-3): listed by OmniPath ligrecextra; stimulation
13. RSPO4 (R-spondin-4): listed by OmniPath ligrecextra; stimulation
14. SERPINF1 (Pigment epithelium-derived factor): listed by OmniPath ligrecextra; inhibition
15. SFRP1 (Secreted frizzled-related protein 1): listed by OmniPath ligrecextra; inhibition
16. SFRP2 (Secreted frizzled-related protein 2): listed by OmniPath ligrecextra; inhibition
17. SFRP4 (Secreted frizzled-related protein 4): listed by OmniPath ligrecextra; inhibition
18. SFRP5 (Secreted frizzled-related protein 5): listed by OmniPath ligrecextra; inhibition
19. SOST (Sclerostin): listed by OmniPath ligrecextra; inhibition
20. SOSTDC1 (Sclerostin domain-containing protein 1): listed by OmniPath ligrecextra; inhibition
21. WIF1 (Wnt inhibitory factor 1): listed by OmniPath ligrecextra; stimulation; PMID 23331499, 10201374